The Nitrosoguanidine Resistance or DUF3533 (NGR) Family (TC 9.B.316)
============================================================

Transporter Classification Database family. Class 9: Incompletely Characterized Transport Systems; subclass 9.B: Putative transport proteins.

The DUF3533 or Nitrosoguanidine Resistance (NGR) Family Grey et al. 1995 have molecularly characterized the SNG1 gene that confers hyper-resistance to the mutagen N-methyl-N'nitro-N-nitrosoguanidine (MNNG) in Saccharomyces cerevisiae when overexpressed on a multi-copy plasmid. This hyper-resistance to MNNG is not due to depletion of glutathione pools since multi-copy SNG1 containing yeast transformants contain at least wild type levels of glutathione; DNA repair seems unaffected in these transformants as the multi-copy SNG1-mediated MNNG hyper-resistance is also seen in DNA repair mutants belonging to each of the three epistasis groups of yeast repair mutants. SNG1 is not under control of the YAP1 encoded transcription activator that controls expression of at least two genes involved in MNNG metabolism in yeast. sng1 null mutants are viable but exhibit only slight sensitivity to MNNG, indicating that SNG1 does not encode a protein involved in a major detoxification step of this mutagen. SNG1 encodes a 547 aa protein containing seven TMSs.